Curated chemical-gene interactions, Comparative Toxicogenomics Database
Organism: Danio rerio

The compound results in increased expression of mRNA:
- caspa, il1b, il6, nlrp3, tnfb (PMID 34718095)

The compound results in increased expression of protein:
- gpt (PMID 34718095)

Effects on cell and tissue processes:
- the compound affects larval development, in Yolk Sac (PMID 34718095)
- the compound results in increased leukocyte migration involved in inflammatory response, in Liver (PMID 34718095)

Compound: aurantio-obtusin (MeSH C000595611)
